Organism: Burkholderia mallei (strain NCTC 10229)

Member: Fructose-1,6-bisphosphatase class 1, gene fbp (BMA10229_A0990), UniProt A2S4W0, EC 3.1.3.11
  beta-D-fructose 1,6-bisphosphate + H2O = beta-D-fructose 6-phosphate + phosphate [RHEA:11064]
  Cofactors: Mg(2+)
  Location: Cytoplasm
  Evidence for the pathway: by sequence model
Member: Glucose-6-phosphate isomerase, gene pgi (BMA10229_A3363), UniProt A2SBH6, EC 5.3.1.9
  alpha-D-glucose 6-phosphate = beta-D-fructose 6-phosphate [RHEA:11816]
  Location: Cytoplasm
  Evidence for the pathway: by sequence model

Pathway: gluconeogenesis (carbohydrate biosynthesis) in Burkholderia mallei (strain NCTC 10229).
